2-isocapryloyl-3R-hydroxymethyl-gamma-butyrolactone (cpd22570) in ModelSEED biochemistry

formula C13H22O4, charge 0, mass 242.0; SMILES CC(C)CCCCC(=O)[C@@H]1C(=O)OC[C@H]1CO; InChIKey REAWNMHCBIUKLZ-ZYHUDNBSSA-N

Synonyms: (4R)-4-(hydroxymethyl)-3-(6-methylheptanoyl)oxolan-2-one; A factor; A-Factor; A-Factor (lactone); A-Factor (streptomyces); A-factor (lactone); A-factor (streptomyces)

MetaCyc CPD-10135

Formed in:
- H2O + 2-isocapryloyl-3S-(phosphooxy)methyl-gamma-butyrolactone phosphate => Phosphate + 2-isocapryloyl-3R-hydroxymethyl-gamma-butyrolactone (rxn42723)
- NADP + (3R,4R)-3-[(1R)-1-hydroxy-6-methylheptyl]-4-(hydroxymethyl)oxolan-2-one <=> NADPH + H+ + 2-isocapryloyl-3R-hydroxymethyl-gamma-butyrolactone (rxn47926)